Open Search-Based Proteomics Reveals Widespread Tryptophan Modifications Associated with Hypoxia in Lung Cancer
Open Search-Based Proteomics Reveals Widespread Tryptophan Modifications Associated with Hypoxia in Lung Cancer. Jinfeng Chen, et al. Oxid Med Cell Longev. 2022;2022:2590198. PMC9078843, F2

Proposed pathways of reactive species-induced modifications at tryptophan residue. The red-colored structures indicate the potential new modifications at tryptophan residue; the structures in grey color show the intermediates of the tryptophan modification pathway; the structures in black color show the preidentified tryptophan modifications.
